# scyllo-inosamine-4-phosphate amidinotransferase
EC 2.1.4.2
Class: Transferases > Transferring one-carbon groups > Amidinotransferases
Systematic name: L-arginine:1-amino-1-deoxy-scyllo-inositol-4-phosphate amidinotransferase
Also called: L-arginine:inosamine-P-amidinotransferase; inosamine-P amidinotransferase; L-arginine:inosamine phosphate amidinotransferase; inosamine-phosphate amidinotransferase

## Reaction
- L-arginine + 1-amino-1-deoxy-scyllo-inositol 4-phosphate = L-ornithine + 1-guanidino-1-deoxy-scyllo-inositol 4-phosphate

## Reactions in KEGG
- L-Arginine + 1-Amino-1-deoxy-scyllo-inositol 4-phosphate <=> L-Ornithine + 1-Guanidino-1-deoxy-scyllo-inositol 4-phosphate (R03477)

## Substrates
- L-arginine; 1-amino-1-deoxy-scyllo-inositol 4-phosphate

## Products
- L-ornithine; 1-guanidino-1-deoxy-scyllo-inositol 4-phosphate

## Pathways
- Streptomycin biosynthesis (map00521)
- Biosynthesis of secondary metabolites (map01110)

## Comment
- 1D-1-Guanidino-3-amino-1,3-dideoxy-scyllo-inositol 6-phosphate, streptamine phosphate and 2-deoxystreptamine phosphate can also act as acceptors; canavanine can act as donor.

## Orthologs
- scyllo-inosamine-4-phosphate amidinotransferase 1 (strB1, K04340)

## History
- EC 2.1.4.2 created 1976, modified 2001

## References
- Walker MS and Walker JB. Enzymic studies on the biosynthesis of streptomycin. Transamidination of inosamine and streptamine derivatives. J Biol Chem 241:1262-70 (1966) PMID:5935341
